TRAF5 (TNF receptor-associated factor 5)
Signalling relations curated in SPIKE. Organism: Homo sapiens.

Member of: TRAFs (family)
Interacts with: USP7 (IP) [PMID 16713569]; ZMYND11 (IP) [PMID 20138174]; TNFRSF19 (Y2H) [PMID 10809768, 17145710]; CD27 (IP) [PMID 16189514]; TDP2 (IP) [PMID 16189514]; CD40 (IP) [PMID 16189514]; RIPK2 (IP) [PMID 16189514]; TRIM37 (IP) [PMID 16713569]; TNFRSF11A (Y2H) [PMID 10075662, 17145710]; TNFRSF14 (Y2H) [PMID 9153189, 17145710]